A biochemical reaction

Equation
dTTP + DNA <=> Diphosphate + DNA

Compounds
Diphosphate (C00013, H4P2O7)
DNA (C00039, C10H17O8PR2(C5H8O5PR)n)
dTTP (C00459, C10H17N2O14P3)

Substrate-product pairs
DNA / dTTP (RC02795)

This reaction is deoxythymidine triphosphate:DNA deoxynucleotidyltransferase (DNA-directed).
KEGG reaction R00378

Enzymes
DNA-directed DNA polymerase (EC 2.7.7.7)
